TIM11 (SGD:S000007255)
Organism: Saccharomyces cerevisiae S288C
Type: Gene Ontology causal activity model

Annotated activities:
- TIM11 acts in proton motive force-driven ATP synthesis [mutant phenotype: PMID 9857174]
- TIM11 acts in cristae formation [mutant phenotype: PMID 19528297]
- TIM11 acts in protein-containing complex assembly (output proton-transporting ATP synthase complex) [mutant phenotype: PMID 16551625, PMID 20219971]
- TIM11 has structural molecule activity [mutant phenotype: PMID 9857174]
Other statements:
- TIM11 (contributes to proton-transporting ATP synthase activity, rotational mechanism) [direct assay: PMID 20691145]
- TIM11 (located in mitochondrion) [high throughput direct assay: PMID 16823961]
- TIM11 (part of proton-transporting ATP synthase complex) [mutant phenotype: PMID 9857174]